Relations of Homo sapiens DKK2 in Comparative Toxicogenomics Database, through Pathway Commons
Pathway Commons computed the links between genes from records about chemicals. Many just mean that two genes share a chemical or a treatment in the cited papers.

DKK2 has its expression controlled by CGB3 [PMID 19955106]; CGB5 [PMID 19955106]; CGB8 [PMID 19955106]; MIR21 [PMID 34942272]; NOG [PMID 27188386]; PPARA [PMID 19710929].
DKK2 is affected by 2,3,7,8-tetrachlorodibenzodioxine [PMID 34747641, 36370075]; 5-aza-2'-deoxycytidine [PMID 27901495]; L-ascorbic acid [PMID 27901495]; S-(1,2-dichlorovinyl)-L-cysteine [PMID 35811015]; Zinc deficiency [PMID 18356318]; aflatoxin B1 [PMID 20106945]; all-trans-retinoic acid [PMID 23724009]; atrazine [PMID 22378314]; benzo[a]pyrene [PMID 20064835, 27901495]; benzo[a]pyrene diol epoxide I [PMID 20382639]; bis(2-ethylhexyl) phthalate [PMID 31163220]; bisphenol A [PMID 31601247]; bisphenol F [PMID 31601247]; buserelin [PMID 19955106]; deguelin [PMID 19861542]; dorsomorphin [PMID 27188386]; doxorubicin [PMID 16404146]; ethylparaben [PMID 37690743]; fulvestrant [PMID 31601247]; indometacin [PMID 24737281]; lipopolysaccharide [PMID 28070326]; malathion [PMID 37047231]; nickel atom [PMID 25583101]; paracetamol [PMID 29067470]; phenylmercury acetate [PMID 26272509, 27188386].
DKK2 is affected by pirinixic acid [PMID 19710929]; raloxifene hydrochloride [PMID 19429434]; sodium arsenite [PMID 28589171, 29301061, 34032870]; sodium fluoride [PMID 34942272]; testosterone enanthate [PMID 17440010]; trichostatin A [PMID 24935251]; valproic acid [PMID 24896083, 24935251, 28001369].